beta-nitroacrylate reductase
EC 1.3.1.16
Class: Oxidoreductases > Acting on the CH-CH group of donors > With NAD+ or NADP+ as acceptor
Systematic name: 3-nitropropanoate:NADP+ oxidoreductase

## Reaction
  3-nitropropanoate + NADP+ = 3-nitroacrylate + NADPH + H+

## Reactions in KEGG
  beta-Nitropropanoate + NADP+ <=> 3-Nitroacrylate + NADPH + H+ (R03900)

## Substrates
  3-nitropropanoate; NADP+

## Products
  3-nitroacrylate; NADPH; H+

## History
  EC 1.3.1.16 created 1972

## References
  Shaw PD. Biosynthesis of nitro compounds. III. The enzymatic reduction of beta-nitroacrylic acid to beta-nitropropionic acid. Biochemistry 6:2253-2260 (1967)
